# naa40

Organism: Schizosaccharomyces pombe
Source: Gene Ontology annotations (PomBase)

Targets (2):
- hhf1 (SPAC1834.03c), histone H4 h4.1: target of protein-N-terminal amino-acid acetyltransferase activity, experiment, PMID 25619998
- hhf2 (SPBC8D2.03c), histone H4 h4.2: target of protein-N-terminal amino-acid acetyltransferase activity, experiment, PMID 25619998

Regulator gene: SPCC825.04c, histone N-acetyltransferase Naa40/NatD
